MNXR206611: reaction in the MetaNetX namespace

Reaction: Lipoxin B4 + H(+) = 5,6-Ep-15S-HETE + H2O
Mass and charge balanced.
Compounds:
- Lipoxin B4 (MNXM1560302; vmhM:C06315), C20H31O5, charge -1, SMILES CCCCC[C@H](O)[C@H](O)/C=C/C=C/C=CC=C[C@@H](O)CCCC(=O)[O-]
- H(+) (MNXM1; mnx:PROTON), H, charge 1, SMILES [H+]
- 5,6-Ep-15S-HETE (MNXM162458; chebi:64095), C20H30O4, charge 0, SMILES CCCCC[C@H](O)/C=C/C=C\C=C\C=C\[C@@H]1O[C@H]1CCCC(=O)O
- H2O (WATER; mnx:WATER), H2O, charge 0, SMILES [H]O[H]

The same reaction in each source database:
- VMH RE3038C: Water + 5(S),6(S)-epoxy-15(S)-hydroxy-7E,9E,11Z,13E-eicosatetraenoic acid anion => Lipoxin B4
- VMH RE3038N: Water + 5(S),6(S)-epoxy-15(S)-hydroxy-7E,9E,11Z,13E-eicosatetraenoic acid anion => Lipoxin B4
- VMH RE3038R: Water + 5(S),6(S)-epoxy-15(S)-hydroxy-7E,9E,11Z,13E-eicosatetraenoic acid anion => Lipoxin B4
- VMH RE3038X: Water + 5(S),6(S)-epoxy-15(S)-hydroxy-7E,9E,11Z,13E-eicosatetraenoic acid anion => Lipoxin B4
